EC 4.2.3.51: beta-phellandrene synthase (neryl-diphosphate-cyclizing)

Reaction catalysed:
- neryl diphosphate = beta-phellandrene + diphosphate
Other names: phellandrene synthase 1
Comments:
- The enzyme from Solanum lycopersicum has very poor affinity with geranyl diphosphate as substrate.
- Catalyzes the formation of the acyclic myrcene and ocimene as major products in addition to beta-phellandrene.
Class: Lyases (EC 4.-.-.-) > Carbon-oxygen lyases (EC 4.2.-.-) > Acting on phosphates (EC 4.2.3.-)
Rhea reactions: neryl diphosphate = beta-phellandrene + diphosphate (RHEA:27830)
Cofactors recorded on its proteins: Mg(2+) (1)

Swiss-Prot proteins (1 in 1 organisms):
- Solanum lycopersicum (Tomato) (Lycopersicon esculentum): PHS1 (C1K5M3)
